Rbx1: innate immunity interactions
Curated in InnateDB. Organism: Mus musculus.

Complex of 291 interactors (physical association; G3bp1 rna, Mug1 rna, Sepsecs rna, Kif24 rna, Rtn3 rna, Tmem210 rna, Bpifb5 rna, Bcas1 rna, Mamld1 rna, 4933411K16Rik rna, Mfge8 rna, Tead3 rna, Cope rna, P4htm rna, Dnttip1 rna, Rab11fip2 rna, Dnajc10 rna, Src rna, Fbxo28 rna, Fstl4 rna, Mrpl15 rna, Zc3h10 rna, Mob3b rna, Mt4 rna, Bdkrb1 rna, Hmox1 rna, 6030452D12Rik rna, Ubr3 rna, Ikbke rna, Ctnna1 rna, Dcaf7 rna, Kndc1 rna, Camk1g rna, Dcaf5 rna, Hira rna, Ranbp2 rna, Kpnb1 rna, Mink1 rna, BC025446 rna, 1700019G17Rik rna, Ddx17 rna, Taar9 rna, Pgf rna, Mapk8ip2 rna, Rps2 rna, Slc25a4 rna, Chid1 rna, Slc25a1 rna, Pycrl rna, Tmprss3 rna, Gm6460 rna, Draxin rna, Tnxb rna, Fus rna, Rangap1 rna, Stk17b rna, Gtpbp6 rna, Fgfr4 rna, Miox rna, 2310061C15Rik rna, Tnrc6c rna, Nlrc5 rna, Epn1 rna, Dlst rna, Neu1 rna, Asb13 rna, Rere rna, Luc7l2 rna, Srsf1 rna, Ccnc rna, Ebf4 rna, Chd4 rna, Mknk2 rna, Hadh rna, Scarf2 rna, 2310036O22Rik rna, Acsf2 rna, Cxcr4 rna, Ddi2 rna, Mtch2 rna, Zfp692 rna, Ifngr2 rna, March6 rna, Rundc3a rna, Snhg3 rna, Kpna2 rna, Sox15 rna, BC005537 rna, Hdac10 rna, Pcsk7 rna, Npm3 rna, Pfkl rna, Gabarap rna, Serpina10 rna, Ddx51 rna, Sdk2 rna, Csnk1g2 rna, Pi4ka rna, Rnf115 rna, Sumo3 rna, Gnpat rna, Masp2 rna, Tbrg4 rna, Vamp2 rna, Sdf2l1 rna, Alg9 rna, Cth rna, Parvg rna, Tssk5 rna, Sh3rf1 rna, Zranb2 rna, Sec24c rna, Recql5 rna, Psmd6 rna, Parl rna, Rsl24d1 rna, Rnf5 rna, Mdn1 rna, Rab4b rna, Rexo1 rna, Thumpd3 rna, Atp13a2 rna, Pou2af1 rna, Timm23 rna, Chd3 rna, Tmbim6 rna, Ifrd2 rna, Srsf5 rna, Gnas rna, Smg5 rna, Hnrnpab rna, Mal rna, Pex19 rna, Srpr rna, Rnf4 rna, Olfr1163 rna, Traf2 rna, Bap1 rna, Aspa rna, Shisa5 rna, Acaca rna, Ddx50 rna, Olfr684 rna, Rbx1 rna, Coq6 rna, Dtnb rna, Eif4g1 rna, Morc2a rna, Opn5 rna, Anapc2 rna, Lrrc33 rna, Rabggtb rna, Pdia6 rna, Tcf3 rna, Glt8d1 rna, Wdr61 rna, Inhbb rna, Adnp2 rna, Ilf3 rna, Ubp1 rna, Ranbp3 rna, R3hdm1 rna, Mcm7 rna, Xrn2 rna, Hiat1 rna, Mcm4 rna, Pa2g4 rna, P2rx4 rna, Dand5 rna, Slc29a1 rna, Elovl1 rna, Ccna2 rna, Rbm38 rna, Dtymk rna, Appbp2 rna, ORF61 rna, Mef2d rna, Mkrn1 rna, Tkt rna, Ddx49 rna, Dgkz rna, Amy1 rna, Nat10 rna, Ankzf1 rna, Cabin1 rna, Ptp4a2 rna, Lactb2 rna, Pml rna, Imp3 rna, Polr2d rna, Bst2 rna, Emd rna, 2010204K13Rik rna, D4Wsu53e rna, Lrrc71 rna, Rcl1 rna, Arhgap23 rna, Ahcy rna, Bhlhe40 rna, Cyb5r1 rna, Bag3 rna, Ivns1abp rna, Lphn1 rna, Ak2 rna, Spcs3 rna, Tug1 rna, Nedd8 rna, B4galt1 rna, Pitpnm2 rna, 2410001C21Rik rna, Actc1 rna, Rasal1 rna, Rnf123 rna, TDPOZ1 rna, 1300001I01Rik rna, Xrcc6bp1 rna, Rer1 rna, Cyb5b rna, Pcnp rna, Stmn1 rna, Nup62 rna, Gna11 rna, Ncapd2 rna, Dpp7 rna, Vipas39 rna, Arfgap1 rna, Cd72 rna, Mll2 rna, Klhdc2 rna, Mll3 rna, Rmnd1 rna, 2810008D09Rik rna, Wdr77 rna, Slc35c2 rna, Tlk2 rna, Pdcd6 rna, Irf3 rna, Rgl2 rna, Rrnad1 rna, Clk1 rna, BC005624 rna, Zcchc17 rna, Fermt3 rna, Dync1li1 rna, Ing4 rna, Ace rna, Mettl22 rna, Tef rna, Dnaja3 rna, Pafah1b3 rna, Pdcd11 rna, Atp2a1 rna, Sall1 rna, Ctsa rna, Atg4d rna, Rbm6 rna, Slc25a12 rna, Psmb7 rna, Dctn2 rna, Ino80 rna, Chtop rna, Fbxl3 rna, Bmi1 rna, Csnk1d rna, Arl1 rna, Clcn4-2 rna, Tuba3a rna, Oxct1 rna, Trim25 rna, Tbc1d23 rna, Pnp rna, Mbtd1 rna, Trim11 rna, Akt3 rna, Kif1c rna, Prpsap1 rna, Smap2 rna, Larp1 rna, Olfr456 rna, Supt4h1 rna, Spata2 rna, Uhrf1bp1l rna, Sae1 rna). rna immunoprecipitation, B cell, spleen, PMID 23553835
Cul1 interacts with Rbx1 (physical association). anti tag coimmunoprecipitation, fibroblast, embryonic fibroblast cell line, PMID 16880526; affinity chromatography technology, PMID 12417738; affinity chromatography technology, PMID 16880526
Rbx1 interacts with Cul7 (physical association). anti tag coimmunoprecipitation, fibroblast, embryonic fibroblast cell line, PMID 16880526; affinity chromatography technology, PMID 16880526
Rbx1 physically interacts with Vhl (physical interaction). coimmunoprecipitation, macrophage, ascites, PMID 15601820